GRB10 (Homo sapiens): relations recorded in PhosphoSitePlus

GRB10 has its phosphorylation controlled by FYN [PMID 10871840]; MAPK1 [PMID 15952796, 20393185, 21659604, 21712546, 22115753, 22496350 and 9 more]; MTOR [PMID 15952796, 20393185, 21659604, 21712546, 22115753, 22251793 and 11 more]; SRC [PMID 10871840].